alpha-D-Hexose 1-phosphate
KEGG compound C01171

## Properties
Formula: C6H13O9P
Exact mass: 260.0297
Mol weight: 260.14

## Reactions
Phosphoramidate + D-Hexose <=> Ammonia + alpha-D-Hexose 1-phosphate (R03148, EC 2.7.1.62)
GTP + alpha-D-Hexose 1-phosphate <=> Diphosphate + GDPhexose (R03318, EC 2.7.7.28)
alpha-D-Hexose 1-phosphate <=> alpha-D-Hexose 6-phosphate (R03319, EC 5.4.2.2)

## Comment
Generic compound in reaction hierarchy

## Cross-references
PubChem: 4398
PDB-CCD: G1P[PDBj] GL1[PDBj] M1P[PDBj]
NIKKAJI: J2.731.778B
